A compound

## Properties
Formula: C8H10NO5PS
Exact mass: 263.0017
Mol weight: 263.21

## Classification
Pesticides > Pesticides > Insecticides > Organophosphorus insecticides

The compound described above: Parathion-methyl
KEGG compound C14228
Also called: Methyl parathion; Methylparathion

## Cross-references
CAS: 298-00-0
PubChem: 7847038
ChEBI: 38746
NIKKAJI: J2.981E
